MNXR164707: reaction in the MetaNetX namespace

Reaction: 7-(5-amino-3,6-dioxocyclohexa-1,4-dien-1-yl)-7-hydroxy-2,6-dimethyl-3,5-dioxoheptanoyl-[chaxamycin PKS] (MNXM1089791) + 2 malonyl-CoA (MNXM1106093) + 5 (S)-methylmalonyl-CoA (MNXM1107904) + 13 H(+) (MNXM1) + 6 NADPH (MNXM738702) = 7 CO2 (MNXM13) + 6 NADP(+) (MNXM5) + 7 CoA (MNXM727276) + an undecaketide-[chaxamycin-PKS] (MNXM744065) + 3 H2O (WATER)
Mass and charge balanced.
Compounds:
- 7-(5-amino-3,6-dioxocyclohexa-1,4-dien-1-yl)-7-hydroxy-2,6-dimethyl-3,5-dioxoheptanoyl-[chaxamycin PKS] (MNXM1089791; metacycM:Ox-Tetraketide-Chaxamycin-PKS), C29H40N4O14PS*2, charge -1, SMILES [*]N[C@@H](COP(=O)([O-])OCC(C)(C)[C@@H](O)C(=O)NCCC(=O)NCCSC(=O)C(C)C(=O)CC(=O)C(C)C(O)C1=CC(=O)C=C(N)C1=O)C([*])=O
- malonyl-CoA (MNXM1106093; chebi:57384), C24H33N7O19P3S, charge -5, SMILES CC(C)(COP(=O)([O-])OP(=O)([O-])OC[C@H]1O[C@@H](N2C=NC3=C2N=CN=C3N)[C@H](O)[C@@H]1OP(=O)([O-])[O-])[C@@H](O)C(=O)NCCC(=O)NCCSC(=O)CC(=O)[O-]
- (S)-methylmalonyl-CoA (MNXM1107904; chebi:57327), C25H35N7O19P3S, charge -5, SMILES C[C@@H](C(=O)[O-])C(=O)SCCNC(=O)CCNC(=O)[C@H](O)C(C)(C)COP(=O)([O-])OP(=O)([O-])OC[C@H]1O[C@@H](N2C=NC3=C2N=CN=C3N)[C@H](O)[C@@H]1OP(=O)([O-])[O-]
- H(+) (MNXM1; mnx:PROTON), H, charge 1, SMILES [H+]
- NADPH (MNXM738702; chebi:57783), C21H26N7O17P3, charge -4, SMILES NC(=O)C1=CN([C@@H]2O[C@H](COP(=O)([O-])OP(=O)([O-])OC[C@H]3O[C@@H](N4C=NC5=C4N=CN=C5N)[C@H](OP(=O)([O-])[O-])[C@@H]3O)[C@@H](O)[C@H]2O)C=CC1
- CO2 (MNXM13; chebi:16526), CO2, charge 0, SMILES O=C=O
- NADP(+) (MNXM5; chebi:58349), C21H25N7O17P3, charge -3, SMILES NC(=O)C1=CC=C[N+]([C@@H]2O[C@H](COP(=O)([O-])OP(=O)([O-])OC[C@H]3O[C@@H](N4C=NC5=C4N=CN=C5N)[C@H](OP(=O)([O-])[O-])[C@@H]3O)[C@@H](O)[C@H]2O)=C1
- CoA (MNXM727276; chebi:57287), C21H32N7O16P3S, charge -4, SMILES CC(C)(COP(=O)([O-])OP(=O)([O-])OC[C@H]1O[C@@H](N2C=NC3=C2N=CN=C3N)[C@H](O)[C@@H]1OP(=O)([O-])[O-])[C@@H](O)C(=O)NCCC(=O)NCCS
- an undecaketide-[chaxamycin-PKS] (MNXM744065; metacycM:Undecaketide-Chaxamycin-PKS), C48H70N4O18PS*2, charge -1, SMILES [*]N[C@@H](COP(=O)([O-])OCC(C)(C)[C@@H](O)C(=O)NCCC(=O)NCCSC(=O)/C=C/C=C/[C@H](C)[C@H](O)[C@@H](C)[C@@H](O)[C@@H](C)[C@H](O)[C@H](C)[C@@H](O)C(C)/C=C(\C)C(=O)C1=C(O)C(C)C(O)C2=C1C(=O)C=C(N)C2=O)C([*])=O
- H2O (WATER; mnx:WATER), H2O, charge 0, SMILES [H]O[H]
EC numbers: 2.3.1

The same reaction in each source database:
- MetaCyc RXN-20287: 7-(5-amino-3,6-dioxocyclohexa-1,4-dien-1-yl)-7-hydroxy-2,6-dimethyl-3,5-dioxoheptanoyl-[chaxamycin PKS] + 5 (S)-methylmalonyl-CoA + 2 malonyl-CoA + 6 NADPH + 13 H+ => an undecaketide-[chaxamycin-PKS] + 7 coenzyme A + 6 NADP+ + 7 CO2 + 3 H2O
